Pathway: pyridoxal 5'-phosphate salvage
Organism: Pseudomonas fluorescens (strain ATCC BAA-477 / NRRL B-23932 / Pf-5)

Class: Cofactor metabolism

Sub-pathway: pyridoxal 5'-phosphate from pyridoxal
Step 1 of 1: Pyridoxal kinase PdxY, gene pdxY (PFL_6169), UniProt Q4K3F6, EC 2.7.1.35
  pyridoxal + ATP = pyridoxal 5'-phosphate + ADP + H(+) [RHEA:10224]
  Cofactors: Mg(2+)
  Function: Pyridoxal kinase involved in the salvage pathway of pyridoxal 5'-phosphate (PLP). Catalyzes the phosphorylation of pyridoxal to PLP.
  Evidence for the pathway: by sequence model

Sub-pathway: pyridoxal 5'-phosphate from pyridoxamine 5'-phosphate
Step 1 of 1: Pyridoxine/pyridoxamine 5'-phosphate oxidase, gene pdxH (PFL_1283), UniProt Q4KH71, EC 1.4.3.5
  pyridoxamine 5'-phosphate + O2 + H2O = pyridoxal 5'-phosphate + H2O2 + NH4(+) [RHEA:15817]
  pyridoxine 5'-phosphate + O2 = pyridoxal 5'-phosphate + H2O2 [RHEA:15149]
  Cofactors: FMN
  Function: Catalyzes the oxidation of either pyridoxine 5'-phosphate (PNP) or pyridoxamine 5'-phosphate (PMP) into pyridoxal 5'-phosphate (PLP).
  Evidence for the pathway: by sequence model

Sub-pathway: pyridoxal 5'-phosphate from pyridoxine 5'-phosphate
Step 1 of 1: Pyridoxine/pyridoxamine 5'-phosphate oxidase, gene pdxH (PFL_1283), UniProt Q4KH71, EC 1.4.3.5
  pyridoxamine 5'-phosphate + O2 + H2O = pyridoxal 5'-phosphate + H2O2 + NH4(+) [RHEA:15817]
  pyridoxine 5'-phosphate + O2 = pyridoxal 5'-phosphate + H2O2 [RHEA:15149]
  Cofactors: FMN
  Evidence for the pathway: by sequence model
